Kinetic measurements of one enzymatic reaction
Gallus gallus: enzyme. Source: [3H]naloxone binding in the brain of the domestic chick (Gallus domesticus) determined by in vitro quantitative autoradiography (PMID 2538214).
  - forward direction; tissue brain

Reaction: Naloxone + Receptor <-> Receptor-ligand complex (SABIO-RK)